Equation: veratrole + Co(I)-[methoxylated-aromatic-compound-specific corrinoid protein] + H(+) = 3-methoxyphenol + methyl-Co(III)-[methoxylated-aromatic-compound-specific corrinoid protein]
Left side:
- veratrole: CHEBI:59114; formula C8H10O2, charge 0; SMILES COc1ccccc1OC
- Co(I)-[methoxylated-aromatic-compound-specific corrinoid protein]: GENERIC:18101; reactive part Co(+) (CHEBI:85033)
- H(+) [hydron]: CHEBI:15378; formula H, charge 1; SMILES [H+]
Right side:
- 3-methoxyphenol: CHEBI:52678; formula C7H8O2, charge 0; SMILES COc1cccc(O)c1
- methyl-Co(III)-[methoxylated-aromatic-compound-specific corrinoid protein]: GENERIC:18102; reactive part methyl-Co(III) (CHEBI:85035)
Reaction SMILES (left to right): COC1=C(OC)C=CC=C1.[Co+].[H+]>>COC1=CC=CC(O)=C1.C[Co+2]
Status: approved, chemically balanced.
Specific form of: a methoxylated aromatic compound + Co(I)-[methoxylated-aromatic-compound-specific corrinoid protein] + H(+) = a phenol + methyl-Co(III)-[methoxylated-aromatic-compound-specific corrinoid protein] (RHEA:72283)

Literature: PMID:11409548

Enzyme classification: EC 2.1.1.382, methoxylated aromatic compound--corrinoid protein Co-methyltransferase
Cross-references: MetaCyc RXN-22573
Rhea entry RHEA:72347.
